IMP biosynthesis via de novo pathway in Prosthecochloris aestuarii (strain DSM 271 / SK 413)

Class: Purine metabolism

Sub-pathway: 5-amino-1-(5-phospho-D-ribosyl)imidazole-4-carboxamide from 5-amino-1-(5-phospho-D-ribosyl)imidazole-4-carboxylate
Step 1 of 2: Phosphoribosylaminoimidazole-succinocarboxamide synthase, gene purC (Paes_1375), UniProt B4S8K9, EC 6.3.2.6
  5-amino-1-(5-phospho-D-ribosyl)imidazole-4-carboxylate + L-aspartate + ATP = (2S)-2-[5-amino-1-(5-phospho-beta-D-ribosyl)imidazole-4-carboxamido]succinate + ADP + phosphate + 2 H(+) [RHEA:22628]
  Evidence for the pathway: by sequence model

Sub-pathway: 5-formamido-1-(5-phospho-D-ribosyl)imidazole-4-carboxamide from 5-amino-1-(5-phospho-D-ribosyl)imidazole-4-carboxamide (10-formyl THF route)
Step 1 of 1: Bifunctional purine biosynthesis protein PurH, gene purH (Paes_1700), UniProt B4S3H9, EC 2.1.2.3, 3.5.4.10
  (6R)-10-formyltetrahydrofolate + 5-amino-1-(5-phospho-beta-D-ribosyl)imidazole-4-carboxamide = 5-formamido-1-(5-phospho-D-ribosyl)imidazole-4-carboxamide + (6S)-5,6,7,8-tetrahydrofolate [RHEA:22192]
  IMP + H2O = 5-formamido-1-(5-phospho-D-ribosyl)imidazole-4-carboxamide [RHEA:18445]
  Evidence for the pathway: by sequence model

Sub-pathway: IMP from 5-formamido-1-(5-phospho-D-ribosyl)imidazole-4-carboxamide
Step 1 of 1: Bifunctional purine biosynthesis protein PurH, gene purH (Paes_1700), UniProt B4S3H9, EC 2.1.2.3, 3.5.4.10
  (6R)-10-formyltetrahydrofolate + 5-amino-1-(5-phospho-beta-D-ribosyl)imidazole-4-carboxamide = 5-formamido-1-(5-phospho-D-ribosyl)imidazole-4-carboxamide + (6S)-5,6,7,8-tetrahydrofolate [RHEA:22192]
  IMP + H2O = 5-formamido-1-(5-phospho-D-ribosyl)imidazole-4-carboxamide [RHEA:18445]
  Evidence for the pathway: by sequence model
